Opa1 (MGI:MGI:1921393)
Organism: Mus musculus
Type: Gene Ontology causal activity model

Annotated activities:
- Opa1 has GTP binding [sequence similarity: PMID 11847212]
- Opa1 acts causally upstream of or within mitochondrion organization [sequence orthology: GO_REF:0000008]
- Opa1 acts causally upstream of or within mitochondrion organization (occurs in fibroblast) [direct assay: PMID 20038678]
- Opa1 acts causally upstream of or within mitochondrial fusion (occurs in fibroblast) [direct assay: PMID 20038678]
- Opa1 acts causally upstream of or within neural tube closure [mutant phenotype: PMID 15755804]
Other statements:
- Opa1 (located in mitochondrial inner membrane) [high throughput direct assay: PMID 12865426]
- Opa1 (located in mitochondrion (part of brain)) [high throughput direct assay: PMID 14651853]
- Opa1 (located in mitochondrion (part of heart)) [high throughput direct assay: PMID 14651853]
- Opa1 (located in mitochondrion (part of liver)) [high throughput direct assay: PMID 14651853]
- Opa1 (located in mitochondrion (part of metanephros)) [high throughput direct assay: PMID 14651853]
- Opa1 (located in mitochondrion) [direct assay: PMID 11847212]